MNXR205082: reaction in the MetaNetX namespace

Reaction: (5Z)-tetradecenoyl-CoA (MNXM1101197) + sn-glycerol 3-phosphate (MNXM66) = 1-Acylglycerol-3P-5-Tetrade (MNXM1560497) + CoA (MNXM727276)
Mass and charge balanced.
Compounds:
- (5Z)-tetradecenoyl-CoA (MNXM1101197; chebi:84650), C35H56N7O17P3S, charge -4, SMILES CCCCCCCC/C=C\CCCC(=O)SCCNC(=O)CCNC(=O)[C@H](O)C(C)(C)COP(=O)([O-])OP(=O)([O-])OC[C@H]1O[C@@H](N2C=NC3=C2N=CN=C3N)[C@H](O)[C@@H]1OP(=O)([O-])[O-]
- sn-glycerol 3-phosphate (MNXM66; chebi:57597), C3H7O6P, charge -2, SMILES O=P([O-])([O-])OC[C@H](O)CO
- 1-Acylglycerol-3P-5-Tetrade (MNXM1560497; vmhM:M00454), C17H31O7P, charge -2, SMILES CCCCCCCC/C=C/CCCC(=O)OC[C@@H](O)COP(=O)([O-])[O-]
- CoA (MNXM727276; chebi:57287), C21H32N7O16P3S, charge -4, SMILES CC(C)(COP(=O)([O-])OP(=O)([O-])OC[C@H]1O[C@@H](N2C=NC3=C2N=CN=C3N)[C@H](O)[C@@H]1OP(=O)([O-])[O-])[C@@H](O)C(=O)NCCC(=O)NCCS

The same reaction in each source database:
- VMH HMR_0491: Glycerol 3-phosphate + 5Z-tetradecenoyl-CoA => Coenzyme A + 1-Acylglycerol-3P-5-Tetrade
